FruR regulon
Clavibacter michiganensis subsp. michiganensis NCPPB 382, RegPrecise 3

Biological process: Fructose utilization
Effector: Fructose
Regulator family: LacI
Regulator locus tag: CMM_2841
Regulog: FruR - Micrococcineae
Regulator type: Transcription factor
Regulation mode: repressor
Size: 5 genes in 2 operons
Method: comparative genomics reconstruction; positions are relative to the first gene's start codon

Regulated operons:
- frcB-frcC-frcA. Sites: GGATGACAACGGTGTCACGA at -131 (score 5.8); ACCTGACAACGTTGTCGGGA at -52 (score 6.3). Genes: frcB (CMM_2842): Fructose ABC transporter, substrate-binding component FrcB; frcC (CMM_2843): Fructose ABC transporter, permease component FrcC; frcA (CMM_2844): Fructose ABC transporter, ATP-binding component FrcA.
- frcR-scrK. Sites: TCCCGACAACGTTGTCAGGT at -81 (score 6.3); TCGTGACACCGTTGTCATCC at -2 (score 5.8). Genes: frcR (CMM_2841): Probable fructose utilization transcriptional regulator, LacI-family; scrK (CMM_2840): Fructokinase (EC 2.7.1.4).
